Relations of Homo sapiens RASEF in Comparative Toxicogenomics Database, through Pathway Commons
This database curates links between chemicals and genes. Its gene-to-gene pairs are inferred by rule, often only because both genes are linked to the same chemical, so the cited papers may not show a direct effect.

RASEF has its expression controlled by NOG [PMID 27188386]; TGFB1 [PMID 30165855].
RASEF is affected by (-)-demecolcine [PMID 23649840]; 17beta-estradiol [PMID 19429434, 30165855]; Aflatoxin B2 alpha [PMID 30157460]; Enterolactone [PMID 19167446]; N(alpha)-methyl-L-tryptophan [PMID 31054353]; N-Nitrosopyrrolidine [PMID 32234424]; N-methyl-4-phenylpyridinium [PMID 24810058]; Resveratrol [PMID 23557933]; Vincristine [PMID 23649840]; aflatoxin B1 [PMID 27153756]; all-trans-retinoic acid [PMID 23830798]; belinostat [PMID 26272509]; benzo[a]pyrene [PMID 27901495, 30157460]; benzo[a]pyrene diol epoxide I [PMID 19150397, 20382639]; benzo[e]pyrene [PMID 30157460]; cadmium dichloride [PMID 26472689]; cisplatin [PMID 27392435]; coumestrol [PMID 19167446]; crocidolite asbestos [PMID 18687144]; dorsomorphin [PMID 27188386]; entinostat [PMID 26272509, 27188386]; ethyl methanesulfonate [PMID 23649840]; fonofos [PMID 22847954]; formaldehyde [PMID 23649840]; lead(0) [PMID 19921347].
RASEF is affected by mercury dibromide [PMID 27188386]; methapyrilene [PMID 30157460]; methyl methanesulfonate [PMID 23649840]; methylmercury chloride [PMID 23179753, 27188386]; nickel atom [PMID 24768652]; panobinostat [PMID 26272509, 27188386]; parathion [PMID 22847954]; phenylmercury acetate [PMID 26272509, 27188386]; raloxifene hydrochloride [PMID 19429434]; silicon dioxide [PMID 25895662]; sodium arsenite [PMID 22714537]; tamoxifen [PMID 19429434]; temozolomide [PMID 31758290]; terbufos [PMID 22847954]; trichostatin A [PMID 24935251, 26272509, 27188386]; valproic acid [PMID 23179753, 24383497, 24935251, 26272509, 27188386, 28001369].